20-hydroxy-(5Z,8Z,11Z,14Z)-eicosatetraenoate + NAD(+) = 20-oxo-(5Z,8Z,11Z,14Z)-eicosatetraenoate + NADH + H(+)
Rhea reaction RHEA:39799

Participants:
- 20-hydroxy-(5Z,8Z,11Z,14Z)-eicosatetraenoate [20-HETE(1−)]: CHEBI:76624; formula C20H31O3, charge -1; SMILES O=C([O-])CCC/C=C\C/C=C\C/C=C\C/C=C\CCCCCO
- NAD(+) [NAD(1−)]: CHEBI:57540; formula C21H26N7O14P2, charge -1; SMILES NC(=O)c1ccc[n+]([C@@H]2O[C@H](COP(=O)([O-])OP(=O)([O-])OC[C@H]3O[C@@H](n4cnc5c(N)ncnc54)[C@H](O)[C@@H]3O)[C@@H](O)[C@H]2O)c1
- 20-oxo-(5Z,8Z,11Z,14Z)-eicosatetraenoate [20-oxoarachidonate]: CHEBI:76645; formula C20H29O3, charge -1; SMILES O=CCCCC/C=C\C/C=C\C/C=C\C/C=C\CCCC(=O)[O-]
- NADH [NADH(2−)]: CHEBI:57945; formula C21H27N7O14P2, charge -2; SMILES NC(=O)C1=CN([C@@H]2O[C@H](COP(=O)([O-])OP(=O)([O-])OC[C@H]3O[C@@H](n4cnc5c(N)ncnc54)[C@H](O)[C@@H]3O)[C@@H](O)[C@H]2O)C=CC1
- H(+) [hydron]: CHEBI:15378; formula H, charge 1; SMILES [H+]
Reaction SMILES (left to right): O=C([O-])CCC/C=C\C/C=C\C/C=C\C/C=C\CCCCCO.NC(=O)C1=CC=C[N+]([C@@H]2O[C@H](COP(=O)([O-])OP(=O)([O-])OC[C@H]3O[C@@H](N4C=NC5=C4N=CN=C5N)[C@H](O)[C@@H]3O)[C@@H](O)[C@H]2O)=C1>>[H]C(=O)CCCC/C=C\C/C=C\C/C=C\C/C=C\CCCC(=O)[O-].NC(=O)C1=CN([C@@H]2O[C@H](COP(=O)([O-])OP(=O)([O-])OC[C@H]3O[C@@H](N4C=NC5=C4N=CN=C5N)[C@H](O)[C@@H]3O)[C@@H](O)[C@H]2O)C=CC1.[H+]
Status: approved, chemically balanced.
Specific form of: an omega-hydroxy fatty acid + NAD(+) = an omega-oxo fatty acid + NADH + H(+) (RHEA:39035)

Enzymes curated in Swiss-Prot (10 proteins, 7 organisms):
- Homo sapiens (Human): ADH4, All-trans-retinol dehydrogenase [NAD(+)] ADH4 (P08319; physiological direction left-to-right; experimental; PMID:16081420); ADH5, Alcohol dehydrogenase class-3 (P11766; physiological direction left-to-right; experimental; PMID:16081420)
- Mus musculus (Mouse): Adh5, Alcohol dehydrogenase class-3 (P28474; physiological direction left-to-right; by similarity); Adh4, All-trans-retinol dehydrogenase [NAD(+)] ADH4 (Q9QYY9; physiological direction left-to-right; experimental; PMID:16081420)
- Bos taurus (Bovine): ADH5, Alcohol dehydrogenase class-3 (Q3ZC42; physiological direction left-to-right; by similarity)
- Equus caballus (Horse): ADH5, Alcohol dehydrogenase class-3 (P19854; physiological direction left-to-right; by similarity)
- Oryctolagus cuniculus (Rabbit): ADH5, Alcohol dehydrogenase class-3 (O19053; physiological direction left-to-right; by similarity)
- Rattus norvegicus (Rat): Adh5, Alcohol dehydrogenase class-3 (P12711; physiological direction left-to-right; by similarity); Adh4, All-trans-retinol dehydrogenase [NAD(+)] ADH4 (Q64563; physiological direction left-to-right; by similarity)
- Struthio camelus (Common ostrich): ADH4, All-trans-retinol dehydrogenase [NAD(+)] ADH4 (P80468; physiological direction left-to-right; by similarity)

Literature: PMID:16081420
